Curated chemical-gene interactions, Comparative Toxicogenomics Database
Organism: Sus scrofa

Interactions in context:
- the compound inhibits the reaction [ABCB4 protein results in increased export of Phosphatidylcholines] (PMID 21056966)

Compound: Itraconazole (MeSH D017964)
